# GPR84
Class: G protein-coupled receptor
Family: GPR42, GPR84
Genes: human GPR84; mouse Gpr84; rat Gpr84

Ligands:
1. 2-hydroxy capric acid (agonist, full agonist; pEC50 4.5; human; PMID 23449982)
2. 2-hydroxylauric acid (agonist, full agonist; pEC50 5.0; human; PMID 23449982)
3. 3-hydroxy capric acid (agonist, full agonist; pEC50 3.6; human; PMID 23449982)
4. 3-hydroxylauric acid (agonist, full agonist; pEC50 4.9; human; PMID 23449982)
5. 6-n-octylaminouracil (agonist, full agonist; pEC50 7.0; human; PMID 23449982)
6. 6-nonylpyridine-2,4-diol (agonist; human; orthosteric; PMID 32869860)
7. DL-175 (agonist; pEC50 7.9; human; orthosteric; PMID 32869860, 38146625)
8. Embelin (agonist; human; orthosteric; PMID 32869860)
9. OX04529 (agonist, biased agonist; pEC50 10.7; human; PMID 38146625)
10. PSB-1584 (agonist; pEC50 8.5; human; PMID 30023867)
11. PSB-1584 (agonist; pEC50 8.3; human; PMID 30023867)
12. PSB-16434 (agonist; human; orthosteric; PMID 32869860)
13. PSB-17365 (agonist; pEC50 8.7; human; PMID 30023867)
14. ZQ-16 (agonist; human; orthosteric; PMID 32869860)
15. decanoic acid (agonist, full agonist; pEC50 5.0-5.4; human; PMID 16966319, 23396314)
16. lauric acid (agonist; pEC50 5.0; human; PMID 16966319)
17. undecanoic acid (agonist; pEC50 5.1; human; PMID 16966319)
18. DIM (allosteric modulator, agonist; human; PMID 32869860)
19. GLPG1205 (antagonist; pIC50 7.0-11.0; human)
20. GPR84 antagonist 42E2 (antagonist; pKi 8.2; human; PMID 41870364)
21. GPR84 antagonist 42E2 (antagonist; pIC50 6.6; human; PMID 41870364)
22. PBI-4547 (antagonist; pIC50 4.8; human; PMID 32728158)
23. TUG-2181 (antagonist, inverse agonist; pIC50 7.5; human; PMID 40183744)
24. setogepram (antagonist; pIC50 3.4; human; PMID 29454750)